Transcription factor: FOSL2 (FOS like 2, AP-1 transcription factor subunit)
Species: Homo sapiens
Database: TRRUST v2
Content: regulatory links found by sentence-based text mining and checked by hand

Activated targets (8):
- BCL6 (BCL6 transcription repressor): PMID 22493372
- BRCA1 (BRCA1 DNA repair associated): PMID 17434164
- CCR4 (C-C motif chemokine receptor 4): PMID 22493372
- FOSL1 (FOS like 1, AP-1 transcription factor subunit): PMID 13679379
- MDM2 (MDM2 proto-oncogene): PMID 22493372
- MYB (MYB proto-oncogene, transcription factor): PMID 22493372
- NOS2 (nitric oxide synthase 2): PMID 12788789
- UGT2B15 (UDP glucuronosyltransferase family 2 member B15): PMID 19487245

Repressed targets (1):
- TIMP1 (TIMP metallopeptidase inhibitor 1): PMID 11337499

Targets, direction not stated (6):
- CLU (clusterin): PMID 10406964
- IBSP (integrin binding sialoprotein): PMID 23485603
- IL5 (interleukin 5): PMID 10491186
- IVL (involucrin): PMID 10816578
- PLAUR (plasminogen activator, urokinase receptor): PMID 11234878
- TGFB1 (transforming growth factor beta 1): PMID 10843986
